rhto: Exchange and demand reactions
Organism: Rhodotorula toruloides
156 reactions.

Boundary reactions, extracellular, leaves the system: (1->3)-beta-D-glucan; (R)-carnitine; (R)-lactate; (R)-mevalonate; (R)-pantothenate; (R,R)-2,3-butanediol; (S)-3-methyl-2-oxopentanoate; (S)-lactate; (S)-malate; 1-(sn-glycero-3-phospho)-1D-myo-inositol; 2'-deoxyadenosine; 2'-deoxyinosine; 2-isopropylmalate; 2-methylbutanal; 2-methylbutanol; 2-oxoglutarate; 2-phenylethanol; 3-methylbutanal; 4-aminobenzoate; 5-aminolevulinate; 5-formyltetrahydrofolic acid; 7,8-diaminononanoate; 8-amino-7-oxononanoate; 9H-xanthine; acetaldehyde; acetate; adenine; adenosine 3',5'-bismonophosphate; adenosine; allantoate; allantoin; trehalose; alpha-D-glucosamine 6-phosphate; biotin; carbon dioxide; choline; citrate; cytidine; cytosine; D-arabinose; D-fructose; D-galactose; D-galacturonate; D-glucitol; D-mannose; D-ribose; D-xylose; decanoate; dTTP; episterol; ergosterol; ethanol; ethanolamine; ethyl acetate; fecosterol; FMN; formate; fumarate; gamma-aminobutyrate; glutathione disulfide; glutathione; glycerol; L-glycine; glycolaldehyde; glyoxylate; guanine; guanosine; hypoxanthine; indol-3-ylacetaldehyde; inosine; isoamyl acetate; isoamylol; isobutanol; isobutyl acetate; isobutyraldehyde; L-alanine; L-arabinitol; L-arabinose; L-arginine; L-asparagine; L-aspartate; L-cysteine; L-glucitol; L-glutamate; L-glutamine; L-histidine; L-homoserine; L-isoleucine; L-leucine; L-lysine; L-methionine; L-phenylalanine; L-proline; L-serine; L-sorbose; L-threonine; L-tryptophan; L-tyrosine; L-valine; lanosterol; laurate; maltose; myo-inositol; nicotinate; NMN; octanoate; ornithine; oxaloacetate; palmitate; palmitoleate; pectin; phenylacetaldehyde; putrescine; pyridoxine; pyruvate; riboflavin; S-adenosyl-L-methionine; S-methyl-L-methionine; sn-glycero-3-phosphocholine; spermidine; spermine; stearate; succinate; sucrose; sulphite; taurine; TDP; thiamine; TMP; tryptophol; uracil; urea; uridine; xylitol; zymosterol; 14-demethyllanosterol; ergosta-5,7,22,24(28)-tetraen-3beta-ol; butyrate; hexanoate; oleate; myristate; raffinose; melibiose.
Boundary reactions, extracellular, both ways: ammonium; D-glucose; H+; iron(2+); oxygen; phosphate; potassium; sodium; sulphate; H2O.
Boundary reactions, cytoplasm, leaves the system: biomass.
Boundary reactions, cytoplasm, closed by default: lipid backbone; lipid chain.